(R)-pantothenate biosynthesis in Escherichia coli (strain UTI89 / UPEC)

Class: Cofactor biosynthesis

Sub-pathway: (R)-pantoate from 3-methyl-2-oxobutanoate
Step 1 of 2: 3-methyl-2-oxobutanoate hydroxymethyltransferase, gene panB (UTI89_C0148), UniProt Q1RG56, EC 2.1.2.11
  (6R)-5,10-methylene-5,6,7,8-tetrahydrofolate + 3-methyl-2-oxobutanoate + H2O = 2-dehydropantoate + (6S)-5,6,7,8-tetrahydrofolate [RHEA:11824]
  Cofactors: Mg(2+)
  Location: Cytoplasm
  Evidence for the pathway: by sequence model

Sub-pathway: beta-alanine from L-aspartate
Step 1 of 1: Aspartate 1-decarboxylase, gene panD (UTI89_C0144), UniProt Q1RG60, EC 4.1.1.11
  L-aspartate + H(+) = beta-alanine + CO2 [RHEA:19497]
  Cofactors: pyruvate
  Location: Cytoplasm
  Function: Catalyzes the pyruvoyl-dependent decarboxylation of aspartate to produce beta-alanine.
  Evidence for the pathway: by sequence model

Sub-pathway: (R)-pantothenate from (R)-pantoate and beta-alanine
Step 1 of 1: Pantothenate synthetase, gene panC (UTI89_C0147), UniProt Q1RG57, EC 6.3.2.1
  (R)-pantoate + beta-alanine + ATP = (R)-pantothenate + AMP + diphosphate + H(+) [RHEA:10912]
  Location: Cytoplasm
  Evidence for the pathway: by sequence model
